Nutsch2005_phototaxis_noncyc_repellent_dark (BioModels MODEL0403954746) (part 1 of 6)

Publication: PMID 17708428

A quantitative model of the switch cycle of an archaeal flagellar motor and its sensory control, Nutsch et al, Biophys. J. 2005 ( 16192281 ) and del Rosario et al, IET Syst. Biol. 2007 ( 17708428 ). This is the non-cyclic model for spontaneous simulations used in creating Figure 5C of del Rosario 2007. The value plotted in the figure is ks*A_43(t)/max(ks*A_43(t)), where ks is a model parameter. In the figure, the asymmetric model with 10% and 50% increase in parameter R_cw are compared with data for spontaneous, repellent and attractant stimuli.
There are 5 SBML models provided:
spontaneous simulations (all light parameters Iuv, Ibl and Ior are zero)
repellent dark (sensor via SRII but with Ibl = 0)
repellent light (sensor via SRII)
attractant dark (sensor via SRI but with Iuv=Ior=0)
attractant light (sensor via SRI)
The 5 SBML files are "symmetric" models since the parameters in the clockwise and counter-clockwise directions are equal. For the asymmetric simulations in Figure 5c, parameter R_cw must be increased 10% and 50%.
We provide the following Matlab code to plot figure 5c using the
Systems Biology Toolbox:
---- begining of Matlab code
myodeoptions = odeset('AbsTol', 1e-10, 'RelTol', 1e-8);
dark1 = linspace(0, 2, 1000);
lighton = linspace(2, 2+0.02, 100);
dark2 = linspace(2+0.02, 60, 1000);
%for spontaneous, no need to separate since all dark
tspan = [dark1,lighton(2:end),dark2(2:end)];
sbmodspont = SBmodel('Nutsch2005_phototaxis_noncyc_spont.xml');
sbmodrepdark = SBmodel('Nutsch2005_phototaxis_noncyc_rep_dark.xml');
sbmodreplight = SBmodel('Nutsch2005_phototaxis_noncyc_rep_light.xml');
sbmodattdark = SBmodel('Nutsch2005_phototaxis_noncyc_att_dark.xml');
sbmodattlight = SBmodel('Nutsch2005_phototaxis_noncyc_att_light.xml');
R_cw_nominal = SBparameters(sbmodspont, 'R_cw');
R_cw_10inc = R_cw_nominal + 0.1*R_cw_nominal;
R_cw_50inc = R_cw_nominal + 0.5*R_cw_nominal;
sbmodspont10 = SBparameters(sbmodspont, 'R_cw', R_cw_10inc);
sbmodspont50 = SBparameters(sbmodspont, 'R_cw', R_cw_50inc);
clear sbmodspont
sbmodrepdark10 = SBparameters(sbmodrepdark, 'R_cw', R_cw_10inc);
sbmodreplight10 = SBparameters(sbmodreplight, 'R_cw', R_cw_10inc);
sbmodrepdark50 = SBparameters(sbmodrepdark, 'R_cw', R_cw_50inc);
sbmodreplight50 = SBparameters(sbmodreplight, 'R_cw', R_cw_50inc);
clear sbmodrepdark sbmodreplight
sbmodattdark10 = SBparameters(sbmodattdark, 'R_cw', R_cw_10inc);
sbmodattlight10 = SBparameters(sbmodattlight, 'R_cw', R_cw_10inc);
sbmodattdark50 = SBparameters(sbmodattdark, 'R_cw', R_cw_50inc);
sbmodattlight50 = SBparameters(sbmodattlight, 'R_cw', R_cw_50inc);
clear sbmodattdark sbmodattlight
%Asymmetric Spontaneous Simulations, 10% increase in parameter R_cw
sboutput_spont_Rcw10 = SBsimulate(sbmodspont10, 'ode15s', tspan, [], myodeoptions);
%Asymmetric Spontaneous Simulations, 50% increase in parameter R_cw
sboutput_spont_Rcw50 = SBsimulate(sbmodspont50, 'ode15s', tspan, [], myodeoptions);
%Asymmetric Repellent Simulations, 10% increase in parameter R_cw
sboutput_rep_dark1_Rcw10 = SBsimulate(sbmodrepdark10, 'ode15s', dark1, [], myodeoptions);
initcondafterdark1 = sboutput_rep_dark1_Rcw10.statevalues(end,:);
sboutput_rep_light_Rcw10 = SBsimulate(sbmodreplight10, 'ode15s', lighton, initcondafterdark1, myodeoptions);
initcondafterlight = sboutput_rep_light_Rcw10.statevalues(end,:);
sboutput_rep_dark2_Rcw10 = SBsimulate(sbmodrepdark10, 'ode15s', dark2, initcondafterlight, myodeoptions);
%Asymmetric Repellent Simulations, 50% increase in parmaeter R_cw
sboutput_rep_dark1_Rcw50 = SBsimulate(sbmodrepdark50, 'ode15s', dark1, [], myodeoptions);
initcondafterdark1 = sboutput_rep_dark1_Rcw50.statevalues(end,:);
sboutput_rep_light_Rcw50 = SBsimulate(sbmodreplight50, 'ode15s', lighton, initcondafterdark1, myodeoptions);
initcondafterlight = sboutput_rep_light_Rcw50.statevalues(end,:);
sboutput_rep_dark2_Rcw50 = SBsimulate(sbmodrepdark50, 'ode15s', dark2, initcondafterlight, myodeoptions);
%Asymmetric Attractant Simulations, 10% increase in parameter R_cw
sboutput_att_dark1_Rcw10 = SBsimulate(sbmodattdark10, 'ode15s', dark1, [], myodeoptions);
initcondafterdark1 = sboutput_att_dark1_Rcw10.statevalues(end,:);
sboutput_att_light_Rcw10 = SBsimulate(sbmodattlight10, 'ode15s', lighton, initcondafterdark1, myodeoptions);
initcondafterlight = sboutput_att_light_Rcw10.statevalues(end,:);
sboutput_att_dark2_Rcw10 = SBsimulate(sbmodattdark10, 'ode15s', dark2, initcondafterlight, myodeoptions);
%Asymmetric Attractant Simulations, 50% increase in parameter R_cw
sboutput_att_dark1_Rcw50 = SBsimulate(sbmodattdark50, 'ode15s', dark1, [], myodeoptions);
initcondafterdark1 = sboutput_att_dark1_Rcw50.statevalues(end,:);
sboutput_att_light_Rcw50 = SBsimulate(sbmodattlight50, 'ode15s', lighton, initcondafterdark1, myodeoptions);
initcondafterlight = sboutput_att_light_Rcw50.statevalues(end,:);
sboutput_att_dark2_Rcw50 = SBsimulate(sbmodattdark50, 'ode15s', dark2, initcondafterlight, myodeoptions);
A44cwindex = stateindexSB(sbmodspont10, 'A_cw43');
A44ccwindex = stateindexSB(sbmodspont10, 'A_ccw43');
ks_cw = SBparameters(sbmodspont10, 'ks_cw');
ks_cc = SBparameters(sbmodspont10, 'ks_cc');
yfig5cspontRcw10 = (sboutput_spont_Rcw10.statevalues(:, A44cwindex)*ks_cw + sboutput_spont_Rcw10.statevalues(:, A44ccwindex)*ks_cc) / ...
max(sboutput_spont_Rcw10.statevalues(:, A44cwindex)*ks_cw + sboutput_spont_Rcw10.statevalues(:, A44ccwindex)*ks_cc);
yfig5cspontRcw50 = (sboutput_spont_Rcw50.statevalues(:, A44cwindex)*ks_cw + sboutput_spont_Rcw50.statevalues(:, A44ccwindex)*ks_cc) / ...
max(sboutput_spont_Rcw50.statevalues(:, A44cwindex)*ks_cw + sboutput_spont_Rcw50.statevalues(:, A44ccwindex)*ks_cc);
A44cwindex = stateindexSB(sbmodrepdark10, 'A_cw43');
A44ccwindex = stateindexSB(sbmodrepdark10, 'A_ccw43');
ks_cw = SBparameters(sbmodrepdark10, 'ks_cw');
ks_cc = SBparameters(sbmodrepdark10, 'ks_cc');
tfig5crepRcw10 = [sboutput_rep_dark1_Rcw10.time(:)', sboutput_rep_light_Rcw10.time(:)', sboutput_rep_dark2_Rcw10.time(:)'];
A44cwrepRcw10 = [sboutput_rep_dark1_Rcw10.statevalues(:, A44cwindex);
sboutput_rep_light_Rcw10.statevalues(:, A44cwindex);
sboutput_rep_dark2_Rcw10.statevalues(:, A44cwindex)];
A44ccwrepRcw10 = [sboutput_rep_dark1_Rcw10.statevalues(:, A44ccwindex);
sboutput_rep_light_Rcw10.statevalues(:, A44ccwindex);
sboutput_rep_dark2_Rcw10.statevalues(:, A44ccwindex)];
yfig5crepRcw10 = (A44cwrepRcw10*ks_cw + A44ccwrepRcw10*ks_cc) / ...
max(A44cwrepRcw10*ks_cw + A44ccwrepRcw10*ks_cc);
tfig5crepRcw50 = [sboutput_rep_dark1_Rcw50.time(:)', sboutput_rep_light_Rcw50.time(:)', sboutput_rep_dark2_Rcw50.time(:)'];
A44cwrepRcw50 = [sboutput_rep_dark1_Rcw50.statevalues(:, A44cwindex);
sboutput_rep_light_Rcw50.statevalues(:, A44cwindex);
sboutput_rep_dark2_Rcw50.statevalues(:, A44cwindex)];
A44ccwrepRcw50 = [sboutput_rep_dark1_Rcw50.statevalues(:, A44ccwindex);
sboutput_rep_light_Rcw50.statevalues(:, A44ccwindex);
sboutput_rep_dark2_Rcw50.statevalues(:, A44ccwindex)];
yfig5crepRcw50 = (A44cwrepRcw50*ks_cw + A44ccwrepRcw50*ks_cc) / ...
max(A44cwrepRcw50*ks_cw + A44ccwrepRcw50*ks_cc);
A44cwindex = stateindexSB(sbmodattdark10, 'A_cw43');
A44ccwindex = stateindexSB(sbmodattdark10, 'A_ccw43');
ks_cw = SBparameters(sbmodattdark10, 'ks_cw');
ks_cc = SBparameters(sbmodattdark10, 'ks_cc');
tfig5cattRcw10 = [sboutput_att_dark1_Rcw10.time(:)', sboutput_att_light_Rcw10.time(:)', sboutput_att_dark2_Rcw10.time(:)'];
A44cwattRcw10 = [sboutput_att_dark1_Rcw10.statevalues(:, A44cwindex);
sboutput_att_light_Rcw10.statevalues(:, A44cwindex);
sboutput_att_dark2_Rcw10.statevalues(:, A44cwindex)];
A44ccwattRcw10 = [sboutput_att_dark1_Rcw10.statevalues(:, A44ccwindex);
sboutput_att_light_Rcw10.statevalues(:, A44ccwindex);
sboutput_att_dark2_Rcw10.statevalues(:, A44ccwindex)];
yfig5cattRcw10 = (A44cwattRcw10*ks_cw + A44ccwattRcw10*ks_cc) / ...
max(A44cwattRcw10*ks_cw + A44ccwattRcw10*ks_cc);
tfig5cattRcw50 = [sboutput_att_dark1_Rcw50.time(:)', sboutput_att_light_Rcw50.time(:)', sboutput_att_dark2_Rcw50.time(:)'];
A44cwattRcw50 = [sboutput_att_dark1_Rcw50.statevalues(:, A44cwindex);
sboutput_att_light_Rcw50.statevalues(:, A44cwindex);
sboutput_att_dark2_Rcw50.statevalues(:, A44cwindex)];
A44ccwattRcw50 = [sboutput_att_dark1_Rcw50.statevalues(:, A44ccwindex);
sboutput_att_light_Rcw50.statevalues(:, A44ccwindex);
sboutput_att_dark2_Rcw50.statevalues(:, A44ccwindex)];
yfig5cattRcw50 = (A44cwattRcw50*ks_cw + A44ccwattRcw50*ks_cc) / ...
max(A44cwattRcw50*ks_cw + A44ccwattRcw50*ks_cc);
figure
plot(tfig5crepRcw10, yfig5crepRcw10, 'y', 'linewidth', 2)
hold on
plot(tfig5crepRcw50, yfig5crepRcw50, 'k')
legend('R_{cw} increased 10%', 'R_{cw} increased 50%')
plot(sboutput_spont_Rcw10.time, yfig5cspontRcw10, 'y', 'linewidth', 2)
plot(sboutput_spont_Rcw50.time, yfig5cspontRcw50, 'k')
plot(tfig5cattRcw10, yfig5cattRcw10, 'y', 'linewidth', 2)
plot(tfig5cattRcw50, yfig5cattRcw50, 'k')
grid on
myaxis = axis; axis([0 60 0 1.2])
text(1, 1.1, 'repellent'); text(10, 1.1, 'spontaneous'); text(25, 1.1, 'attractant')
xlabel('time, s'); y

Compartments: cell (size 1)

Species
- R_cw0: initial 0
- R_ccw0: initial 0
- R_cw1: initial 0
- R_ccw1: initial 0
- R_cw2: initial 0
- R_ccw2: initial 0
- R_cw3: initial 0
- R_ccw3: initial 0
- R_cw4: initial 0
- R_ccw4: initial 0
- R_cw5: initial 0
- R_ccw5: initial 0
- R_cw6: initial 0
- R_ccw6: initial 0
- R_cw7: initial 0
- R_ccw7: initial 0
- R_cw8: initial 0
- R_ccw8: initial 0
- R_cw9: initial 0
- R_ccw9: initial 0
- R_cw10: initial 0
- R_ccw10: initial 0
- R_cw11: initial 0
- R_ccw11: initial 0
- R_cw12: initial 0
- R_ccw12: initial 0
- R_cw13: initial 0
- R_ccw13: initial 0
- R_cw14: initial 0
- R_ccw14: initial 0
- R_cw15: initial 0
- R_ccw15: initial 0
- R_cw16: initial 0
- R_ccw16: initial 0
- R_cw17: initial 0
- R_ccw17: initial 0
- R_cw18: initial 0
- R_ccw18: initial 0
- R_cw19: initial 0
- R_ccw19: initial 0
- R_cw20: initial 0
- R_ccw20: initial 0
- R_cw21: initial 0
- R_ccw21: initial 0
- R_cw22: initial 0
- R_ccw22: initial 0
- R_cw23: initial 0
- R_ccw23: initial 0
- R_cw24: initial 0
- R_ccw24: initial 0
- R_cw25: initial 0
- R_ccw25: initial 0
- R_cw26: initial 0
- R_ccw26: initial 0
- R_cw27: initial 0
- R_ccw27: initial 0
- R_cw28: initial 0
- R_ccw28: initial 0
- R_cw29: initial 0
- R_ccw29: initial 0
- R_cw30: initial 0
- R_ccw30: initial 0
- R_cw31: initial 0
- R_ccw31: initial 0
- R_cw32: initial 0
- R_ccw32: initial 0
- R_cw33: initial 0
- R_ccw33: initial 0
- R_cw34: initial 0
- R_ccw34: initial 0
- R_cw35: initial 0
- R_ccw35: initial 0
- R_cw36: initial 0
- R_ccw36: initial 0
- R_cw37: initial 0
- R_ccw37: initial 0
- R_cw38: initial 0
- R_ccw38: initial 0
- R_cw39: initial 0
- R_ccw39: initial 0
- R_cw40: initial 0
- R_ccw40: initial 0
- R_cw41: initial 0
- R_ccw41: initial 0
- R_cw42: initial 0
- R_ccw42: initial 0
- R_cw43: initial 0
- R_ccw43: initial 0
- R_cw44: initial 0
- R_ccw44: initial 0
- C_cw0: initial 0
- C_ccw0: initial 0
- C_cw1: initial 0
- C_ccw1: initial 0
- C_cw2: initial 0
- C_ccw2: initial 0
- C_cw3: initial 0
- C_ccw3: initial 0
- C_cw4: initial 0
- C_ccw4: initial 0
- C_cw5: initial 0
- C_ccw5: initial 0
- C_cw6: initial 0
- C_ccw6: initial 0
- C_cw7: initial 0
- C_ccw7: initial 0
- C_cw8: initial 0
- C_ccw8: initial 0
- C_cw9: initial 0
- C_ccw9: initial 0
- C_cw10: initial 0
- C_ccw10: initial 0
- C_cw11: initial 0
- C_ccw11: initial 0
- C_cw12: initial 0
- C_ccw12: initial 0
- C_cw13: initial 0
- C_ccw13: initial 0
- C_cw14: initial 0
- C_ccw14: initial 0
- C_cw15: initial 0
- C_ccw15: initial 0
- C_cw16: initial 0
- C_ccw16: initial 0
- C_cw17: initial 0
- C_ccw17: initial 0
- C_cw18: initial 0
- C_ccw18: initial 0
- C_cw19: initial 0
- C_ccw19: initial 0
- C_cw20: initial 0
- C_ccw20: initial 0
- C_cw21: initial 0
- C_ccw21: initial 0
- C_cw22: initial 0
- C_ccw22: initial 0
- C_cw23: initial 0
- C_ccw23: initial 0
- C_cw24: initial 0
- C_ccw24: initial 0
- C_cw25: initial 0
- C_ccw25: initial 0
- C_cw26: initial 0
- C_ccw26: initial 0
- C_cw27: initial 0
- C_ccw27: initial 0
- C_cw28: initial 0
- C_ccw28: initial 0
- C_cw29: initial 0
- C_ccw29: initial 0
- C_cw30: initial 0
- C_ccw30: initial 0
- C_cw31: initial 0
- C_ccw31: initial 0
- C_cw32: initial 0
- C_ccw32: initial 0
- C_cw33: initial 0
- C_ccw33: initial 0
- C_cw34: initial 0
- C_ccw34: initial 0
- C_cw35: initial 0
- C_ccw35: initial 0
- C_cw36: initial 0
- C_ccw36: initial 0
- C_cw37: initial 0
- C_ccw37: initial 0
- C_cw38: initial 0
- C_ccw38: initial 0
- C_cw39: initial 0
- C_ccw39: initial 0
- C_cw40: initial 0
- C_ccw40: initial 0
- C_cw41: initial 0
- C_ccw41: initial 0
- C_cw42: initial 0
- C_ccw42: initial 0
- C_cw43: initial 0
- C_ccw43: initial 0
- C_cw44: initial 0
- C_ccw44: initial 0
- A_cw0: initial 0
- A_ccw0: initial 0
- A_cw1: initial 0
- A_ccw1: initial 0
- A_cw2: initial 0
- A_ccw2: initial 0
- A_cw3: initial 0
- A_ccw3: initial 0
- A_cw4: initial 0
- A_ccw4: initial 0
- A_cw5: initial 0
- A_ccw5: initial 0
- A_cw6: initial 0
- A_ccw6: initial 0
- A_cw7: initial 0
- A_ccw7: initial 0
- A_cw8: initial 0
- A_ccw8: initial 0
- A_cw9: initial 0
- A_ccw9: initial 0
- A_cw10: initial 0
- A_ccw10: initial 0
- A_cw11: initial 0
- A_ccw11: initial 0
- A_cw12: initial 0
- A_ccw12: initial 0
- A_cw13: initial 0
- A_ccw13: initial 0
- A_cw14: initial 0
- A_ccw14: initial 0
- A_cw15: initial 0
- A_ccw15: initial 0
- A_cw16: initial 0
- A_ccw16: initial 0
- A_cw17: initial 0
- A_ccw17: initial 0
- A_cw18: initial 0
- A_ccw18: initial 0
- A_cw19: initial 0
- A_ccw19: initial 0
- A_cw20: initial 0
- A_ccw20: initial 0
- A_cw21: initial 0
- A_ccw21: initial 0
- A_cw22: initial 0
- A_ccw22: initial 0
- A_cw23: initial 0
- A_ccw23: initial 0
- A_cw24: initial 0
- A_ccw24: initial 0
- A_cw25: initial 0
- A_ccw25: initial 0
- A_cw26: initial 0
- A_ccw26: initial 0
- A_cw27: initial 0
- A_ccw27: initial 0
- A_cw28: initial 0
- A_ccw28: initial 0
- A_cw29: initial 0
- A_ccw29: initial 0
- A_cw30: initial 0
- A_ccw30: initial 0
- A_cw31: initial 0
- A_ccw31: initial 0
- A_cw32: initial 0
- A_ccw32: initial 0
- A_cw33: initial 0
- A_ccw33: initial 0
- A_cw34: initial 0
- A_ccw34: initial 0
- A_cw35: initial 0
- A_ccw35: initial 0
- A_cw36: initial 0
- A_ccw36: initial 0
- A_cw37: initial 0
- A_ccw37: initial 0
- A_cw38: initial 0
- A_ccw38: initial 0
- A_cw39: initial 0
- A_ccw39: initial 0
- A_cw40: initial 0
- A_ccw40: initial 0
- A_cw41: initial 0
- A_ccw41: initial 0
- A_cw42: initial 0
- A_ccw42: initial 0
- A_cw43: initial 0
- A_ccw43: initial 0
- A_cw44: initial 0
- A_ccw44: initial 0
- E_cw0: initial 4.30142e-32
- E_ccw0: initial 4.34489e-34
- E_cw1: initial 1.31626e-29
- E_ccw1: initial 1.32956e-31
- E_cw2: initial 1.96913e-27
- E_ccw2: initial 1.98903e-29
- E_cw3: initial 1.91922e-25
- E_ccw3: initial 1.93861e-27
- E_cw4: initial 1.37026e-23
- E_ccw4: initial 1.38411e-25
- E_cw5: initial 7.63994e-22
- E_ccw5: initial 7.71715e-24
- E_cw6: initial 3.46299e-20
- E_ccw6: initial 3.49799e-22
- E_cw7: initial 1.31174e-18
- E_ccw7: initial 1.32499e-20
- E_cw8: initial 4.23583e-17
- E_ccw8: initial 4.27864e-19
- E_cw9: initial 1.18375e-15
- E_ccw9: initial 1.19572e-17
- E_cw10: initial 2.89646e-14
- E_ccw10: initial 2.92574e-16
- E_cw11: initial 6.25924e-13
- E_ccw11: initial 6.32251e-15
- E_cw12: initial 1.19732e-11
- E_ccw12: initial 1.20942e-13
- E_cw13: initial 1.99128e-10
- E_ccw13: initial 2.01141e-12
- E_cw14: initial 2.72667e-09
- E_ccw14: initial 2.75423e-11
- E_cw15: initial 2.85113e-08
- E_ccw15: initial 2.87995e-10
- E_cw16: initial 2.16147e-07
- E_ccw16: initial 2.18332e-09
- E_cw17: initial 1.18346e-06
- E_ccw17: initial 1.19542e-08
- E_cw18: initial 4.85264e-06
- E_ccw18: initial 4.90169e-08
- E_cw19: initial 1.57582e-05
- E_ccw19: initial 1.59175e-07
- E_cw20: initial 4.29808e-05
- E_ccw20: initial 4.34151e-07
- E_cw21: initial 0.000103804
- E_ccw21: initial 1.04853e-06
- E_cw22: initial 0.000231803
- E_ccw22: initial 2.34145e-06
- E_cw23: initial 0.000494512
- E_ccw23: initial 4.99509e-06
- E_cw24: initial 0.00103035
- E_ccw24: initial 1.04076e-05
- E_cw25: initial 0.00212192
- E_ccw25: initial 2.14335e-05
- E_cw26: initial 0.00432835
- E_ccw26: initial 4.37207e-05
- E_cw27: initial 0.00867911
- E_ccw27: initial 8.76678e-05
- E_cw28: initial 0.0168207
- E_ccw28: initial 0.000169906
- E_cw29: initial 0.0307198
- E_ccw29: initial 0.0003103
- E_cw30: initial 0.0511639
- E_ccw30: initial 0.000516807
- E_cw31: initial 0.0746672
- E_ccw31: initial 0.000754214
- E_cw32: initial 0.0909837
- E_ccw32: initial 0.000919027
- E_cw33: initial 0.087278
- E_ccw33: initial 0.000881596
- E_cw34: initial 0.087278
- E_ccw34: initial 0.000881596
- E_cw35: initial 0.0290482
- E_ccw35: initial 0.000293416
- E_cw36: initial 0.00846563
- E_ccw36: initial 8.55114e-05
- E_cw37: initial 0.00139407
- E_ccw37: initial 1.40816e-05
- E_cw38: initial 0.000120657
- E_ccw38: initial 1.21875e-06
- E_cw39: initial 5.1751e-06
- E_ccw39: initial 5.22738e-08
- E_cw40: initial 1.04487e-07
- E_ccw40: initial 1.05543e-09
- E_cw41: initial 9.40837e-10
- E_ccw41: initial 9.50341e-12
- E_cw42: initial 3.51746e-12
- E_ccw42: initial 3.55299e-14
- E_cw43: initial 4.85676e-15
- E_ccw43: initial 4.90582e-17
- E_cw44: initial 2.04128e-18
- E_ccw44: initial 2.06188e-20
- Start_cw: initial 0.01
- Start_ccw: initial 0.99
- Stop_cw: initial 0
- Stop_ccw: initial 0
- SRII487: initial 1
- SRII360: initial 0
- SRII540: initial 0
- M1: initial 1
- M0: initial 0
- CheYP_cw: initial 0
- CheYP_ccw: initial 0
- CheBP: initial 0
- meanAct: initial 0
- Csum_cw: initial 0
- Csum_ccw: initial 0
- Esum_cw: initial 1
- Esum_ccw: initial 1

Reactions
1. R_cw0ass: R_cw0 => R_cw1
   modifier: CheYP_cw (raises the rate)
   rate = CheYP_cw * R_cw0 * (44 - 0) * kassR_cw
   with kassR_cw = 0.5341
2. R_ccw0ass: R_ccw0 => R_ccw1
   modifier: CheYP_ccw (raises the rate)
   rate = CheYP_ccw * R_ccw0 * (44 - 0) * kassR_cc
   with kassR_cc = 0.5341
3. R_cw1ass: R_cw1 => R_cw2
   modifier: CheYP_cw (raises the rate)
   rate = CheYP_cw * R_cw1 * (44 - 1) * kassR_cw
   with kassR_cw = 0.5341
4. R_ccw1ass: R_ccw1 => R_ccw2
   modifier: CheYP_ccw (raises the rate)
   rate = CheYP_ccw * R_ccw1 * (44 - 1) * kassR_cc
   with kassR_cc = 0.5341
5. R_cw2ass: R_cw2 => R_cw3
   modifier: CheYP_cw (raises the rate)
   rate = CheYP_cw * R_cw2 * (44 - 2) * kassR_cw
   with kassR_cw = 0.5341
6. R_ccw2ass: R_ccw2 => R_ccw3
   modifier: CheYP_ccw (raises the rate)
   rate = CheYP_ccw * R_ccw2 * (44 - 2) * kassR_cc
   with kassR_cc = 0.5341
7. R_cw3ass: R_cw3 => R_cw4
   modifier: CheYP_cw (raises the rate)
   rate = CheYP_cw * R_cw3 * (44 - 3) * kassR_cw
   with kassR_cw = 0.5341
8. R_ccw3ass: R_ccw3 => R_ccw4
   modifier: CheYP_ccw (raises the rate)
   rate = CheYP_ccw * R_ccw3 * (44 - 3) * kassR_cc
   with kassR_cc = 0.5341
9. R_cw4ass: R_cw4 => R_cw5
   modifier: CheYP_cw (raises the rate)
   rate = CheYP_cw * R_cw4 * (44 - 4) * kassR_cw
   with kassR_cw = 0.5341
10. R_ccw4ass: R_ccw4 => R_ccw5
   modifier: CheYP_ccw (raises the rate)
   rate = CheYP_ccw * R_ccw4 * (44 - 4) * kassR_cc
   with kassR_cc = 0.5341
11. R_cw5ass: R_cw5 => R_cw6
   modifier: CheYP_cw (raises the rate)
   rate = CheYP_cw * R_cw5 * (44 - 5) * kassR_cw
   with kassR_cw = 0.5341
12. R_ccw5ass: R_ccw5 => R_ccw6
   modifier: CheYP_ccw (raises the rate)
   rate = CheYP_ccw * R_ccw5 * (44 - 5) * kassR_cc
   with kassR_cc = 0.5341
13. R_cw6ass: R_cw6 => R_cw7
   modifier: CheYP_cw (raises the rate)
   rate = CheYP_cw * R_cw6 * (44 - 6) * kassR_cw
   with kassR_cw = 0.5341
14. R_ccw6ass: R_ccw6 => R_ccw7
   modifier: CheYP_ccw (raises the rate)
   rate = CheYP_ccw * R_ccw6 * (44 - 6) * kassR_cc
   with kassR_cc = 0.5341
15. R_cw7ass: R_cw7 => R_cw8
   modifier: CheYP_cw (raises the rate)
   rate = CheYP_cw * R_cw7 * (44 - 7) * kassR_cw
   with kassR_cw = 0.5341
16. R_ccw7ass: R_ccw7 => R_ccw8
   modifier: CheYP_ccw (raises the rate)
   rate = CheYP_ccw * R_ccw7 * (44 - 7) * kassR_cc
   with kassR_cc = 0.5341
17. R_cw8ass: R_cw8 => R_cw9
   modifier: CheYP_cw (raises the rate)
   rate = CheYP_cw * R_cw8 * (44 - 8) * kassR_cw
   with kassR_cw = 0.5341
18. R_ccw8ass: R_ccw8 => R_ccw9
   modifier: CheYP_ccw (raises the rate)
   rate = CheYP_ccw * R_ccw8 * (44 - 8) * kassR_cc
   with kassR_cc = 0.5341
19. R_cw9ass: R_cw9 => R_cw10
   modifier: CheYP_cw (raises the rate)
   rate = CheYP_cw * R_cw9 * (44 - 9) * kassR_cw
   with kassR_cw = 0.5341
20. R_ccw9ass: R_ccw9 => R_ccw10
   modifier: CheYP_ccw (raises the rate)
   rate = CheYP_ccw * R_ccw9 * (44 - 9) * kassR_cc
   with kassR_cc = 0.5341
21. R_cw10ass: R_cw10 => R_cw11
   modifier: CheYP_cw (raises the rate)
   rate = CheYP_cw * R_cw10 * (44 - 10) * kassR_cw
   with kassR_cw = 0.5341
22. R_ccw10ass: R_ccw10 => R_ccw11
   modifier: CheYP_ccw (raises the rate)
   rate = CheYP_ccw * R_ccw10 * (44 - 10) * kassR_cc
   with kassR_cc = 0.5341
23. R_cw11ass: R_cw11 => R_cw12
   modifier: CheYP_cw (raises the rate)
   rate = CheYP_cw * R_cw11 * (44 - 11) * kassR_cw
   with kassR_cw = 0.5341
24. R_ccw11ass: R_ccw11 => R_ccw12
   modifier: CheYP_ccw (raises the rate)
   rate = CheYP_ccw * R_ccw11 * (44 - 11) * kassR_cc
   with kassR_cc = 0.5341
25. R_cw12ass: R_cw12 => R_cw13
   modifier: CheYP_cw (raises the rate)
   rate = CheYP_cw * R_cw12 * (44 - 12) * kassR_cw
   with kassR_cw = 0.5341
26. R_ccw12ass: R_ccw12 => R_ccw13
   modifier: CheYP_ccw (raises the rate)
   rate = CheYP_ccw * R_ccw12 * (44 - 12) * kassR_cc
   with kassR_cc = 0.5341
27. R_cw13ass: R_cw13 => R_cw14
   modifier: CheYP_cw (raises the rate)
   rate = CheYP_cw * R_cw13 * (44 - 13) * kassR_cw
   with kassR_cw = 0.5341
28. R_ccw13ass: R_ccw13 => R_ccw14
   modifier: CheYP_ccw (raises the rate)
   rate = CheYP_ccw * R_ccw13 * (44 - 13) * kassR_cc
   with kassR_cc = 0.5341
29. R_cw14ass: R_cw14 => R_cw15
   modifier: CheYP_cw (raises the rate)
   rate = CheYP_cw * R_cw14 * (44 - 14) * kassR_cw
   with kassR_cw = 0.5341
30. R_ccw14ass: R_ccw14 => R_ccw15
   modifier: CheYP_ccw (raises the rate)
   rate = CheYP_ccw * R_ccw14 * (44 - 14) * kassR_cc
   with kassR_cc = 0.5341
31. R_cw15ass: R_cw15 => R_cw16
   modifier: CheYP_cw (raises the rate)
   rate = CheYP_cw * R_cw15 * (44 - 15) * kassR_cw
   with kassR_cw = 0.5341
32. R_ccw15ass: R_ccw15 => R_ccw16
   modifier: CheYP_ccw (raises the rate)
   rate = CheYP_ccw * R_ccw15 * (44 - 15) * kassR_cc
   with kassR_cc = 0.5341
33. R_cw16ass: R_cw16 => R_cw17
   modifier: CheYP_cw (raises the rate)
   rate = CheYP_cw * R_cw16 * (44 - 16) * kassR_cw
   with kassR_cw = 0.5341
34. R_ccw16ass: R_ccw16 => R_ccw17
   modifier: CheYP_ccw (raises the rate)
   rate = CheYP_ccw * R_ccw16 * (44 - 16) * kassR_cc
   with kassR_cc = 0.5341
35. R_cw17ass: R_cw17 => R_cw18
   modifier: CheYP_cw (raises the rate)
   rate = CheYP_cw * R_cw17 * (44 - 17) * kassR_cw
   with kassR_cw = 0.5341
36. R_ccw17ass: R_ccw17 => R_ccw18
   modifier: CheYP_ccw (raises the rate)
   rate = CheYP_ccw * R_ccw17 * (44 - 17) * kassR_cc
   with kassR_cc = 0.5341
37. R_cw18ass: R_cw18 => R_cw19
   modifier: CheYP_cw (raises the rate)
   rate = CheYP_cw * R_cw18 * (44 - 18) * kassR_cw
   with kassR_cw = 0.5341
38. R_ccw18ass: R_ccw18 => R_ccw19
   modifier: CheYP_ccw (raises the rate)
   rate = CheYP_ccw * R_ccw18 * (44 - 18) * kassR_cc
   with kassR_cc = 0.5341
39. R_cw19ass: R_cw19 => R_cw20
   modifier: CheYP_cw (raises the rate)
   rate = CheYP_cw * R_cw19 * (44 - 19) * kassR_cw
   with kassR_cw = 0.5341
40. R_ccw19ass: R_ccw19 => R_ccw20
   modifier: CheYP_ccw (raises the rate)
   rate = CheYP_ccw * R_ccw19 * (44 - 19) * kassR_cc
   with kassR_cc = 0.5341
41. R_cw20ass: R_cw20 => R_cw21
   modifier: CheYP_cw (raises the rate)
   rate = CheYP_cw * R_cw20 * (44 - 20) * kassR_cw
   with kassR_cw = 0.5341
42. R_ccw20ass: R_ccw20 => R_ccw21
   modifier: CheYP_ccw (raises the rate)
   rate = CheYP_ccw * R_ccw20 * (44 - 20) * kassR_cc
   with kassR_cc = 0.5341
43. R_cw21ass: R_cw21 => R_cw22
   modifier: CheYP_cw (raises the rate)
   rate = CheYP_cw * R_cw21 * (44 - 21) * kassR_cw
   with kassR_cw = 0.5341
44. R_ccw21ass: R_ccw21 => R_ccw22
   modifier: CheYP_ccw (raises the rate)
   rate = CheYP_ccw * R_ccw21 * (44 - 21) * kassR_cc
   with kassR_cc = 0.5341
45. R_cw22ass: R_cw22 => R_cw23
   modifier: CheYP_cw (raises the rate)
   rate = CheYP_cw * R_cw22 * (44 - 22) * kassR_cw
   with kassR_cw = 0.5341
46. R_ccw22ass: R_ccw22 => R_ccw23
   modifier: CheYP_ccw (raises the rate)
   rate = CheYP_ccw * R_ccw22 * (44 - 22) * kassR_cc
   with kassR_cc = 0.5341
47. R_cw23ass: R_cw23 => R_cw24
   modifier: CheYP_cw (raises the rate)
   rate = CheYP_cw * R_cw23 * (44 - 23) * kassR_cw
   with kassR_cw = 0.5341
48. R_ccw23ass: R_ccw23 => R_ccw24
   modifier: CheYP_ccw (raises the rate)
   rate = CheYP_ccw * R_ccw23 * (44 - 23) * kassR_cc
   with kassR_cc = 0.5341
49. R_cw24ass: R_cw24 => R_cw25
   modifier: CheYP_cw (raises the rate)
   rate = CheYP_cw * R_cw24 * (44 - 24) * kassR_cw
   with kassR_cw = 0.5341
50. R_ccw24ass: R_ccw24 => R_ccw25
   modifier: CheYP_ccw (raises the rate)
   rate = CheYP_ccw * R_ccw24 * (44 - 24) * kassR_cc
   with kassR_cc = 0.5341
51. R_cw25ass: R_cw25 => R_cw26
   modifier: CheYP_cw (raises the rate)
   rate = CheYP_cw * R_cw25 * (44 - 25) * kassR_cw
   with kassR_cw = 0.5341
52. R_ccw25ass: R_ccw25 => R_ccw26
   modifier: CheYP_ccw (raises the rate)
   rate = CheYP_ccw * R_ccw25 * (44 - 25) * kassR_cc
   with kassR_cc = 0.5341
53. R_cw26ass: R_cw26 => R_cw27
   modifier: CheYP_cw (raises the rate)
   rate = CheYP_cw * R_cw26 * (44 - 26) * kassR_cw
   with kassR_cw = 0.5341
54. R_ccw26ass: R_ccw26 => R_ccw27
   modifier: CheYP_ccw (raises the rate)
   rate = CheYP_ccw * R_ccw26 * (44 - 26) * kassR_cc
   with kassR_cc = 0.5341
55. R_cw27ass: R_cw27 => R_cw28
   modifier: CheYP_cw (raises the rate)
   rate = CheYP_cw * R_cw27 * (44 - 27) * kassR_cw
   with kassR_cw = 0.5341
56. R_ccw27ass: R_ccw27 => R_ccw28
   modifier: CheYP_ccw (raises the rate)
   rate = CheYP_ccw * R_ccw27 * (44 - 27) * kassR_cc
   with kassR_cc = 0.5341
57. R_cw28ass: R_cw28 => R_cw29
   modifier: CheYP_cw (raises the rate)
   rate = CheYP_cw * R_cw28 * (44 - 28) * kassR_cw
   with kassR_cw = 0.5341
58. R_ccw28ass: R_ccw28 => R_ccw29
   modifier: CheYP_ccw (raises the rate)
   rate = CheYP_ccw * R_ccw28 * (44 - 28) * kassR_cc
   with kassR_cc = 0.5341
59. R_cw29ass: R_cw29 => R_cw30
   modifier: CheYP_cw (raises the rate)
   rate = CheYP_cw * R_cw29 * (44 - 29) * kassR_cw
   with kassR_cw = 0.5341
60. R_ccw29ass: R_ccw29 => R_ccw30
   modifier: CheYP_ccw (raises the rate)
   rate = CheYP_ccw * R_ccw29 * (44 - 29) * kassR_cc
   with kassR_cc = 0.5341
61. R_cw30ass: R_cw30 => R_cw31
   modifier: CheYP_cw (raises the rate)
   rate = CheYP_cw * R_cw30 * (44 - 30) * kassR_cw
   with kassR_cw = 0.5341
62. R_ccw30ass: R_ccw30 => R_ccw31
   modifier: CheYP_ccw (raises the rate)
   rate = CheYP_ccw * R_ccw30 * (44 - 30) * kassR_cc
   with kassR_cc = 0.5341
63. R_cw31ass: R_cw31 => R_cw32
   modifier: CheYP_cw (raises the rate)
   rate = CheYP_cw * R_cw31 * (44 - 31) * kassR_cw
   with kassR_cw = 0.5341
64. R_ccw31ass: R_ccw31 => R_ccw32
   modifier: CheYP_ccw (raises the rate)
   rate = CheYP_ccw * R_ccw31 * (44 - 31) * kassR_cc
   with kassR_cc = 0.5341
65. R_cw32ass: R_cw32 => R_cw33
   modifier: CheYP_cw (raises the rate)
   rate = CheYP_cw * R_cw32 * (44 - 32) * kassR_cw
   with kassR_cw = 0.5341
66. R_ccw32ass: R_ccw32 => R_ccw33
   modifier: CheYP_ccw (raises the rate)
   rate = CheYP_ccw * R_ccw32 * (44 - 32) * kassR_cc
   with kassR_cc = 0.5341
67. R_cw33ass: R_cw33 => R_cw34
   modifier: CheYP_cw (raises the rate)
   rate = CheYP_cw * R_cw33 * (44 - 33) * kassR_cw
   with kassR_cw = 0.5341
68. R_ccw33ass: R_ccw33 => R_ccw34
   modifier: CheYP_ccw (raises the rate)
   rate = CheYP_ccw * R_ccw33 * (44 - 33) * kassR_cc
   with kassR_cc = 0.5341
69. R_cw34ass: R_cw34 => R_cw35
   modifier: CheYP_cw (raises the rate)
   rate = CheYP_cw * R_cw34 * (44 - 34) * kassR_cw
   with kassR_cw = 0.5341
70. R_ccw34ass: R_ccw34 => R_ccw35
   modifier: CheYP_ccw (raises the rate)
   rate = CheYP_ccw * R_ccw34 * (44 - 34) * kassR_cc
   with kassR_cc = 0.5341
71. R_cw35ass: R_cw35 => R_cw36
   modifier: CheYP_cw (raises the rate)
   rate = CheYP_cw * R_cw35 * (44 - 35) * kassR_cw
   with kassR_cw = 0.5341
72. R_ccw35ass: R_ccw35 => R_ccw36
   modifier: CheYP_ccw (raises the rate)
   rate = CheYP_ccw * R_ccw35 * (44 - 35) * kassR_cc
   with kassR_cc = 0.5341